Kinetic measurements of one enzymatic reaction
Bos taurus: ribokinase (EC 2.7.1.15). Source: Purification and properties of calf liver ribokinase (PMID 13295274).
  - forward direction; tissue liver; cofactor Mg2+; rate law Michaelis-Menten; pH 7.2, 30 °C; concentration(Mg2+) 0.001 M, Vmax 6.444e-06 mol s^-1 g^-1, Km(D-Ribose) 2.2e-05 M, concentration(ATP) 0.001 M
  - forward direction; tissue liver; cofactor Mg2+; rate law Michaelis-Menten; pH 7.2, 30 °C; concentration(Mg2+) 0.001 M, Vmax 6.444e-06 mol s^-1 g^-1, concentration(D-Ribose) 0.001 M, Km(ATP) 4e-05 M
Homo sapiens: ribokinase (EC 2.7.1.15), RBKS (Q9H477). Source: Identification and characterization of human ribokinase and comparison of its properties with E. coli ribokinase and human adenosine kinase (PMID 17585908).
  - forward direction; tissue HT1080 cell; cofactor Mg2+, Phosphate; rate law Biphasic; recombinant; pH 7, 37 °C; concentration(Phosphate) 0.001 M, Ki(D-Ribose) 2e-05 M, kcat/Km(D-Ribose) 9320 M^-1 s^-1, concentration(ATP) 0.005 M, concentration(D-Ribose) 0 to 0.002 M, concentration(Mg2+) 0.002 M, Km(D-Ribose) 0.03043 M
  - forward direction; tissue HT1080 cell; cofactor Mg2+, Phosphate; rate law Biphasic; recombinant; pH 7, 37 °C; concentration(Mg2+) 0.002 M, concentration(Phosphate) 0.002 M, Ki(D-Ribose) 5e-05 M, concentration(ATP) 0.005 M, concentration(D-Ribose) 0 to 0.002 M, kcat/Km(D-Ribose) 2.085e+04 M^-1 s^-1, Km(D-Ribose) 0.00662 M
  - forward direction; tissue HT1080 cell; cofactor Phosphate, Mg2+; rate law Biphasic; recombinant; pH 7, 37 °C; Ki(D-Ribose) 0.00013 M, Km(D-Ribose) 0.00339 M, concentration(Phosphate) 0.005 M, concentration(Mg2+) 0.002 M, kcat/Km(D-Ribose) 3.184e+04 M^-1 s^-1, concentration(D-Ribose) 0 to 0.002 M, concentration(ATP) 0.005 M
  - forward direction; tissue HT1080 cell; cofactor Mg2+, Phosphate; rate law Biphasic; recombinant; pH 7, 37 °C; kcat/Km(D-Ribose) 4.058e+04 M^-1 s^-1, concentration(Mg2+) 0.002 M, Ki(D-Ribose) 0.00017 M, concentration(Phosphate) 0.01 M, concentration(ATP) 0.005 M, concentration(D-Ribose) 0 to 0.002 M, Km(D-Ribose) 0.00217 M
  - forward direction; tissue HT1080 cell; cofactor Phosphate, Mg2+; rate law Biphasic; recombinant; pH 7, 37 °C; concentration(Phosphate) 0.001 M, kcat/Km(ATP) 5.359e+04 M^-1 s^-1, concentration(Mg2+) 0.002 M, Km(ATP) 0.0001 M, concentration(D-Ribose) 0.002 M, concentration(ATP) 0 to 0.002 M, Ki(ATP) 0.0012 M
  - forward direction; tissue HT1080 cell; cofactor Mg2+, Phosphate; rate law Biphasic; recombinant; pH 7, 37 °C; Ki(ATP) 0.0044 M, concentration(Phosphate) 0.002 M, Km(ATP) 8e-05 M, concentration(D-Ribose) 0.002 M, concentration(ATP) 0 to 0.002 M, kcat/Km(ATP) 6.391e+04 M^-1 s^-1, concentration(Mg2+) 0.002 M
  - forward direction; tissue HT1080 cell; cofactor Phosphate, Mg2+; rate law Biphasic; recombinant; pH 7, 37 °C; Km(ATP) 7e-05 M, kcat/Km(ATP) 6.683e+04 M^-1 s^-1, concentration(Mg2+) 0.002 M, concentration(D-Ribose) 0.002 M, Ki(ATP) 0.01891 M, concentration(ATP) 0 to 0.002 M, concentration(Phosphate) 0.005 M

Reaction: ATP + D-Ribose <-> ADP + D-Ribose 5-phosphate (SABIO-RK)